Pathway: enterobacterial common antigen biosynthesis
Organism: Salmonella typhi

Class: Bacterial outer membrane biogenesis

Member: Undecaprenyl-phosphate alpha-N-acetylglucosaminyl 1-phosphate transferase, gene wecA (STY3637), UniProt Q8Z386, EC 2.7.8.33
  di-trans,octa-cis-undecaprenyl phosphate + UDP-N-acetyl-alpha-D-glucosamine = N-acetyl-alpha-D-glucosaminyl-di-trans,octa-cis-undecaprenyl diphosphate + UMP [RHEA:28090]
  Cofactors: Mg(2+), Mn(2+)
  Location: Cell inner membrane; Multi-pass membrane protein
  Function: Catalyzes the transfer of the GlcNAc-1-phosphate moiety from UDP-GlcNAc onto the carrier lipid undecaprenyl phosphate (C55-P), yielding GlcNAc-pyrophosphoryl-undecaprenyl (GlcNAc-PP-C55).
  Evidence for the pathway: by sequence model
Member: UDP-N-acetylglucosamine 2-epimerase, gene wecB (STY3635), UniProt Q8Z388, EC 5.1.3.14
  UDP-N-acetyl-alpha-D-glucosamine = UDP-N-acetyl-alpha-D-mannosamine [RHEA:17213]
  Location: Cytoplasm
  Evidence for the pathway: by sequence model
Member: UDP-N-acetyl-D-mannosamine dehydrogenase, gene wecC (STY3634), UniProt Q8Z389, EC 1.1.1.336
  UDP-N-acetyl-alpha-D-mannosamine + 2 NAD(+) + H2O = UDP-N-acetyl-alpha-D-mannosaminouronate + 2 NADH + 3 H(+) [RHEA:25780]
  Function: Catalyzes the four-electron oxidation of UDP-N-acetyl-D-mannosamine (UDP-ManNAc), reducing NAD(+) and releasing UDP-N-acetylmannosaminuronic acid (UDP-ManNAcA).
  Evidence for the pathway: by sequence model
Member: TDP-N-acetylfucosamine:lipid II N-acetylfucosaminyltransferase, gene wecF (STY3628), UniProt Q8Z395, EC 2.4.1.325
  beta-D-ManNAcA-(1->4)-alpha-D-GlcNAc-di-trans,octa-cis-undecaprenyl diphosphate + dTDP-4-acetamido-4,6-dideoxy-alpha-D-galactose = alpha-D-FucNAc4-(1->4)-beta-D-ManNAcA-(1->4)-D-GlcNAc-undecaprenyl diphosphate + dTDP + H(+) [RHEA:28759]
  Location: Cell inner membrane; Peripheral membrane protein
  Evidence for the pathway: by sequence model
Member: UDP-N-acetyl-D-mannosaminuronic acid transferase, gene wecG (STY3626), UniProt Q8Z397, EC 2.4.1.180
  UDP-N-acetyl-alpha-D-mannosaminouronate + N-acetyl-alpha-D-glucosaminyl-di-trans,octa-cis-undecaprenyl diphosphate = beta-D-ManNAcA-(1->4)-alpha-D-GlcNAc-di-trans,octa-cis-undecaprenyl diphosphate + UDP + H(+) [RHEA:28366]
  Evidence for the pathway: by sequence model
Member: Probable ECA polymerase, gene wzyE (STY3627), UniProt Q8Z396
  Location: Cell inner membrane; Multi-pass membrane protein
  Function: Probably involved in the polymerization of enterobacterial common antigen (ECA) trisaccharide repeat units.
  Evidence for the pathway: by sequence model
